MID1: innate immunity interactions
Curated in InnateDB. Organism: Homo sapiens.

- BYSL interacts with MID1 (physical association). two hybrid, PMID 25416956
- Complex of 9 interactors (physical association). anti tag coimmunoprecipitation, epithelial cell, embryonic kidney cell line, PMID 21903422